EC 2.7.9.4: alpha-glucan, water dikinase (BRENDA) (part 4 of 4)

Protein in Glycine max: LOC100802675 (I1KXC2) [Adegbaju 2020]
Substrates and products in Glycine max: ATP + starch + H2O -> AMP + phosphorylated starch + phosphate [Adegbaju 2020]
Function in Glycine max: evolution (significant diversity in the evolution of alpha-glucan, water dikinase enzymes across plant species may be evolutionarily advantageous according to the varying needs for phosphorylated stored starch between plants and environments. Computational approaches to compare the enzyme sequences of 48 plant species provide an insight into the evolutionary variation in catalytic activity of alpha-glucan, water dikinase among plants. Deleterious mutations are identified for some plants at various positions of the five aromatic amino acids, which are highly conserved in tandems of CBM45 and vital for binding of the enzymes to starch. These mutations may be responsible for altered carbohydrate binding activity of alpha-glucan, water dikinase in plants, thereby affecting phosphorylation of transit and stored starch) [Adegbaju 2020]; metabolism (the enzyme catalyzes starch phosphorylation, an integral step in transitory starch degradation) [Adegbaju 2020]
Molecular weight in Glycine max: 163761 Da (calculated from sequence) [Adegbaju 2020]
Names used in Glycine max: alpha-glucan water dikinase [Adegbaju 2020]; GWD [Adegbaju 2020]

Protein in Gossypium hirsutum: studied in [Adegbaju 2020]
Substrates and products in Gossypium hirsutum: ATP + starch + H2O -> AMP + phosphorylated starch + phosphate [Adegbaju 2020]
Function in Gossypium hirsutum: evolution (significant diversity in the evolution of alpha-glucan, water dikinase enzymes across plant species may be evolutionarily advantageous according to the varying needs for phosphorylated stored starch between plants and environments. Computational approaches to compare the enzyme sequences of 48 plant species provide an insight into the evolutionary variation in catalytic activity of alpha-glucan, water dikinase among plants. Deleterious mutations are identified for some plants at various positions of the five aromatic amino acids, which are highly conserved in tandems of CBM45 and vital for binding of the enzymes to starch. These mutations may be responsible for altered carbohydrate binding activity of alpha-glucan, water dikinase in plants, thereby affecting phosphorylation of transit and stored starch) [Adegbaju 2020]; metabolism (the enzyme catalyzes starch phosphorylation, an integral step in transitory starch degradation) [Adegbaju 2020]
Molecular weight in Gossypium hirsutum: 146156 Da (calculated from sequence) [Adegbaju 2020]
Names used in Gossypium hirsutum: alpha-glucan water dikinase [Adegbaju 2020]; GWD2 [Adegbaju 2020]

Protein in Helianthus annuus: A0A251T3N7 [Adegbaju 2020]
Substrates and products in Helianthus annuus: ATP + starch + H2O -> AMP + phosphorylated starch + phosphate [Adegbaju 2020]
Function in Helianthus annuus: evolution (significant diversity in the evolution of alpha-glucan, water dikinase enzymes across plant species may be evolutionarily advantageous according to the varying needs for phosphorylated stored starch between plants and environments. Computational approaches to compare the enzyme sequences of 48 plant species provide an insight into the evolutionary variation in catalytic activity of alpha-glucan, water dikinase among plants. Deleterious mutations are identified for some plants at various positions of the five aromatic amino acids, which are highly conserved in tandems of CBM45 and vital for binding of the enzymes to starch. These mutations may be responsible for altered carbohydrate binding activity of alpha-glucan, water dikinase in plants, thereby affecting phosphorylation of transit and stored starch) [Adegbaju 2020]; metabolism (the enzyme catalyzes starch phosphorylation, an integral step in transitory starch degradation) [Adegbaju 2020]
Molecular weight in Helianthus annuus: 163484 Da (calculated from sequence) [Adegbaju 2020]
Names used in Helianthus annuus: alpha-glucan water dikinase [Adegbaju 2020]; GWD [Adegbaju 2020]

Protein in Linum usitatissimum: studied in [Adegbaju 2020]
Substrates and products in Linum usitatissimum: ATP + starch + H2O -> AMP + phosphorylated starch + phosphate [Adegbaju 2020]
Function in Linum usitatissimum: evolution (significant diversity in the evolution of alpha-glucan, water dikinase enzymes across plant species may be evolutionarily advantageous according to the varying needs for phosphorylated stored starch between plants and environments. Computational approaches to compare the enzyme sequences of 48 plant species provide an insight into the evolutionary variation in catalytic activity of alpha-glucan, water dikinase among plants. Deleterious mutations are identified for some plants at various positions of the five aromatic amino acids, which are highly conserved in tandems of CBM45 and vital for binding of the enzymes to starch. These mutations may be responsible for altered carbohydrate binding activity of alpha-glucan, water dikinase in plants, thereby affecting phosphorylation of transit and stored starch) [Adegbaju 2020]; metabolism (the enzyme catalyzes starch phosphorylation, an integral step in transitory starch degradation) [Adegbaju 2020]
Molecular weight in Linum usitatissimum: 149512 Da (calculated from sequence) [Adegbaju 2020]
Names used in Linum usitatissimum: alpha-glucan water dikinase [Adegbaju 2020]; GWD2 [Adegbaju 2020]

Protein in Malcolmia maritima: studied in [Adegbaju 2020]
Substrates and products in Malcolmia maritima: ATP + starch + H2O -> AMP + phosphorylated starch + phosphate [Adegbaju 2020]
Function in Malcolmia maritima: evolution (significant diversity in the evolution of alpha-glucan, water dikinase enzymes across plant species may be evolutionarily advantageous according to the varying needs for phosphorylated stored starch between plants and environments. Computational approaches to compare the enzyme sequences of 48 plant species provide an insight into the evolutionary variation in catalytic activity of alpha-glucan, water dikinase among plants. Deleterious mutations are identified for some plants at various positions of the five aromatic amino acids, which are highly conserved in tandems of CBM45 and vital for binding of the enzymes to starch. These mutations may be responsible for altered carbohydrate binding activity of alpha-glucan, water dikinase in plants, thereby affecting phosphorylation of transit and stored starch) [Adegbaju 2020]; metabolism (the enzyme catalyzes starch phosphorylation, an integral step in transitory starch degradation) [Adegbaju 2020]
Molecular weight in Malcolmia maritima: 144304 Da (calculated from sequence) [Adegbaju 2020]
Names used in Malcolmia maritima: alpha-glucan water dikinase [Adegbaju 2020]; GWD2 [Adegbaju 2020]

Protein in Malus domestica: studied in [Adegbaju 2020]
Substrates and products in Malus domestica: ATP + starch + H2O -> AMP + phosphorylated starch + phosphate [Adegbaju 2020]
Function in Malus domestica: evolution (significant diversity in the evolution of alpha-glucan, water dikinase enzymes across plant species may be evolutionarily advantageous according to the varying needs for phosphorylated stored starch between plants and environments. Computational approaches to compare the enzyme sequences of 48 plant species provide an insight into the evolutionary variation in catalytic activity of alpha-glucan, water dikinase among plants. Deleterious mutations are identified for some plants at various positions of the five aromatic amino acids, which are highly conserved in tandems of CBM45 and vital for binding of the enzymes to starch. These mutations may be responsible for altered carbohydrate binding activity of alpha-glucan, water dikinase in plants, thereby affecting phosphorylation of transit and stored starch) [Adegbaju 2020]; metabolism (the enzyme catalyzes starch phosphorylation, an integral step in transitory starch degradation) [Adegbaju 2020]
Molecular weight in Malus domestica: 156915 Da (calculated from sequence) [Adegbaju 2020]
Names used in Malus domestica: alpha-glucan water dikinase [Adegbaju 2020]; GWD [Adegbaju 2020]

Protein in Marchantia polymorpha: A0A2R6X3K3 [Adegbaju 2020]
Substrates and products in Marchantia polymorpha: ATP + starch + H2O -> AMP + phosphorylated starch + phosphate [Adegbaju 2020]
Function in Marchantia polymorpha: evolution (significant diversity in the evolution of alpha-glucan, water dikinase enzymes across plant species may be evolutionarily advantageous according to the varying needs for phosphorylated stored starch between plants and environments. Computational approaches to compare the enzyme sequences of 48 plant species provide an insight into the evolutionary variation in catalytic activity of alpha-glucan, water dikinase among plants. Deleterious mutations are identified for some plants at various positions of the five aromatic amino acids, which are highly conserved in tandems of CBM45 and vital for binding of the enzymes to starch. These mutations may be responsible for altered carbohydrate binding activity of alpha-glucan, water dikinase in plants, thereby affecting phosphorylation of transit and stored starch) [Adegbaju 2020]; metabolism (the enzyme catalyzes starch phosphorylation, an integral step in transitory starch degradation) [Adegbaju 2020]
Molecular weight in Marchantia polymorpha: 156626 Da (calculated from sequence) [Adegbaju 2020]
Names used in Marchantia polymorpha: alpha-glucan water dikinase [Adegbaju 2020]; GWD1 [Adegbaju 2020]

Protein in Musa acuminata subsp. malaccensis: studied in [Adegbaju 2020]
Substrates and products in Musa acuminata subsp. malaccensis: ATP + starch + H2O -> AMP + phosphorylated starch + phosphate [Adegbaju 2020]
Function in Musa acuminata subsp. malaccensis: evolution (significant diversity in the evolution of alpha-glucan, water dikinase enzymes across plant species may be evolutionarily advantageous according to the varying needs for phosphorylated stored starch between plants and environments. Computational approaches to compare the enzyme sequences of 48 plant species provide an insight into the evolutionary variation in catalytic activity of alpha-glucan, water dikinase among plants. Deleterious mutations are identified for some plants at various positions of the five aromatic amino acids, which are highly conserved in tandems of CBM45 and vital for binding of the enzymes to starch. These mutations may be responsible for altered carbohydrate binding activity of alpha-glucan, water dikinase in plants, thereby affecting phosphorylation of transit and stored starch) [Adegbaju 2020]; metabolism (the enzyme catalyzes starch phosphorylation, an integral step in transitory starch degradation) [Adegbaju 2020]
Molecular weight in Musa acuminata subsp. malaccensis: 181353 Da (calculated from sequence) [Adegbaju 2020]
Names used in Musa acuminata subsp. malaccensis: alpha-glucan water dikinase [Adegbaju 2020]; GWD1 [Adegbaju 2020]

Protein in Myagrum perfoliatum: studied in [Adegbaju 2020]
Substrates and products in Myagrum perfoliatum: ATP + starch + H2O -> AMP + phosphorylated starch + phosphate [Adegbaju 2020]
Function in Myagrum perfoliatum: evolution (significant diversity in the evolution of alpha-glucan, water dikinase enzymes across plant species may be evolutionarily advantageous according to the varying needs for phosphorylated stored starch between plants and environments. Computational approaches to compare the enzyme sequences of 48 plant species provide an insight into the evolutionary variation in catalytic activity of alpha-glucan, water dikinase among plants. Deleterious mutations are identified for some plants at various positions of the five aromatic amino acids, which are highly conserved in tandems of CBM45 and vital for binding of the enzymes to starch. These mutations may be responsible for altered carbohydrate binding activity of alpha-glucan, water dikinase in plants, thereby affecting phosphorylation of transit and stored starch) [Adegbaju 2020]; metabolism (the enzyme catalyzes starch phosphorylation, an integral step in transitory starch degradation) [Adegbaju 2020]
Molecular weight in Myagrum perfoliatum: 140157 Da (calculated from sequence) [Adegbaju 2020]
Names used in Myagrum perfoliatum: alpha-glucan water dikinase [Adegbaju 2020]; GWD2 [Adegbaju 2020]

Protein in Oryza sativa Japonica Group: studied in [Adegbaju 2020]
Substrates and products in Oryza sativa Japonica Group: ATP + starch + H2O -> AMP + phosphorylated starch + phosphate [Adegbaju 2020]
Function in Oryza sativa Japonica Group: evolution (significant diversity in the evolution of alpha-glucan, water dikinase enzymes across plant species may be evolutionarily advantageous according to the varying needs for phosphorylated stored starch between plants and environments. Computational approaches to compare the enzyme sequences of 48 plant species provide an insight into the evolutionary variation in catalytic activity of alpha-glucan, water dikinase among plants. Deleterious mutations are identified for some plants at various positions of the five aromatic amino acids, which are highly conserved in tandems of CBM45 and vital for binding of the enzymes to starch. These mutations may be responsible for altered carbohydrate binding activity of alpha-glucan, water dikinase in plants, thereby affecting phosphorylation of transit and stored starch) [Adegbaju 2020]; metabolism (the enzyme catalyzes starch phosphorylation, an integral step in transitory starch degradation) [Adegbaju 2020]
Molecular weight in Oryza sativa Japonica Group: 134156 Da (calculated from sequence) [Adegbaju 2020]
Names used in Oryza sativa Japonica Group: alpha-glucan water dikinase [Adegbaju 2020]; GWD [Adegbaju 2020]

Protein in Panicum miliaceum: A0A3L6S324 [Adegbaju 2020]
Substrates and products in Panicum miliaceum: ATP + starch + H2O -> AMP + phosphorylated starch + phosphate [Adegbaju 2020]
Function in Panicum miliaceum: evolution (significant diversity in the evolution of alpha-glucan, water dikinase enzymes across plant species may be evolutionarily advantageous according to the varying needs for phosphorylated stored starch between plants and environments. Computational approaches to compare the enzyme sequences of 48 plant species provide an insight into the evolutionary variation in catalytic activity of alpha-glucan, water dikinase among plants. Deleterious mutations are identified for some plants at various positions of the five aromatic amino acids, which are highly conserved in tandems of CBM45 and vital for binding of the enzymes to starch. These mutations may be responsible for altered carbohydrate binding activity of alpha-glucan, water dikinase in plants, thereby affecting phosphorylation of transit and stored starch) [Adegbaju 2020]; metabolism (the enzyme catalyzes starch phosphorylation, an integral step in transitory starch degradation) [Adegbaju 2020]
Molecular weight in Panicum miliaceum: 163391 Da (calculated from sequence) [Adegbaju 2020]
Names used in Panicum miliaceum: alpha-glucan water dikinase [Adegbaju 2020]; GWD1 [Adegbaju 2020]

Protein in Phaseolus vulgaris: PHAVU_003G062900g (V7C6L3) [Adegbaju 2020]
Substrates and products in Phaseolus vulgaris: ATP + starch + H2O -> AMP + phosphorylated starch + phosphate [Adegbaju 2020]
Function in Phaseolus vulgaris: evolution (significant diversity in the evolution of alpha-glucan, water dikinase enzymes across plant species may be evolutionarily advantageous according to the varying needs for phosphorylated stored starch between plants and environments. Computational approaches to compare the enzyme sequences of 48 plant species provide an insight into the evolutionary variation in catalytic activity of alpha-glucan, water dikinase among plants. Deleterious mutations are identified for some plants at various positions of the five aromatic amino acids, which are highly conserved in tandems of CBM45 and vital for binding of the enzymes to starch. These mutations may be responsible for altered carbohydrate binding activity of alpha-glucan, water dikinase in plants, thereby affecting phosphorylation of transit and stored starch) [Adegbaju 2020]; metabolism (the enzyme catalyzes starch phosphorylation, an integral step in transitory starch degradation) [Adegbaju 2020]
Molecular weight in Phaseolus vulgaris: 163484 Da (calculated from sequence) [Adegbaju 2020]
Names used in Phaseolus vulgaris: alpha-glucan water dikinase [Adegbaju 2020]; GWD [Adegbaju 2020]

Protein in Porphyra umbilicalis: studied in [Adegbaju 2020]
Substrates and products in Porphyra umbilicalis: ATP + starch + H2O -> AMP + phosphorylated starch + phosphate [Adegbaju 2020]
Function in Porphyra umbilicalis: evolution (significant diversity in the evolution of alpha-glucan, water dikinase enzymes across plant species may be evolutionarily advantageous according to the varying needs for phosphorylated stored starch between plants and environments. Computational approaches to compare the enzyme sequences of 48 plant species provide an insight into the evolutionary variation in catalytic activity of alpha-glucan, water dikinase among plants. Deleterious mutations are identified for some plants at various positions of the five aromatic amino acids, which are highly conserved in tandems of CBM45 and vital for binding of the enzymes to starch. These mutations may be responsible for altered carbohydrate binding activity of alpha-glucan, water dikinase in plants, thereby affecting phosphorylation of transit and stored starch) [Adegbaju 2020]; metabolism (the enzyme catalyzes starch phosphorylation, an integral step in transitory starch degradation) [Adegbaju 2020]
Molecular weight in Porphyra umbilicalis: 144770 Da (calculated from sequence) [Adegbaju 2020]
Names used in Porphyra umbilicalis: alpha-glucan water dikinase [Adegbaju 2020]; GWD1 [Adegbaju 2020]

Protein in Ricinus communis: studied in [Adegbaju 2020]
Substrates and products in Ricinus communis: ATP + starch + H2O -> AMP + phosphorylated starch + phosphate [Adegbaju 2020]
Function in Ricinus communis: evolution (significant diversity in the evolution of alpha-glucan, water dikinase enzymes across plant species may be evolutionarily advantageous according to the varying needs for phosphorylated stored starch between plants and environments. Computational approaches to compare the enzyme sequences of 48 plant species provide an insight into the evolutionary variation in catalytic activity of alpha-glucan, water dikinase among plants. Deleterious mutations are identified for some plants at various positions of the five aromatic amino acids, which are highly conserved in tandems of CBM45 and vital for binding of the enzymes to starch. These mutations may be responsible for altered carbohydrate binding activity of alpha-glucan, water dikinase in plants, thereby affecting phosphorylation of transit and stored starch) [Adegbaju 2020]; metabolism (the enzyme catalyzes starch phosphorylation, an integral step in transitory starch degradation) [Adegbaju 2020]
Molecular weight in Ricinus communis: 146401 Da (calculated) [Adegbaju 2020]
Names used in Ricinus communis: alpha-glucan water dikinase [Adegbaju 2020]; GWD2 [Adegbaju 2020]

Protein in Solanum chacoense: A0A0V0IZQ3 [Adegbaju 2020]
Substrates and products in Solanum chacoense: ATP + starch + H2O -> AMP + phosphorylated starch + phosphate [Adegbaju 2020]
Function in Solanum chacoense: evolution (significant diversity in the evolution of alpha-glucan, water dikinase enzymes across plant species may be evolutionarily advantageous according to the varying needs for phosphorylated stored starch between plants and environments. Computational approaches to compare the enzyme sequences of 48 plant species provide an insight into the evolutionary variation in catalytic activity of alpha-glucan, water dikinase among plants. Deleterious mutations are identified for some plants at various positions of the five aromatic amino acids, which are highly conserved in tandems of CBM45 and vital for binding of the enzymes to starch. These mutations may be responsible for altered carbohydrate binding activity of alpha-glucan, water dikinase in plants, thereby affecting phosphorylation of transit and stored starch) [Adegbaju 2020]; metabolism (the enzyme catalyzes starch phosphorylation, an integral step in transitory starch degradation) [Adegbaju 2020]
Molecular weight in Solanum chacoense: 159732 Da (calculated from sequence) [Adegbaju 2020]
Names used in Solanum chacoense: alpha-glucan water dikinase [Adegbaju 2020]; GWD [Adegbaju 2020]

Protein in Sorghum bicolor: SORBI_3010G143500 (C5Z316) [Adegbaju 2020]
Substrates and products in Sorghum bicolor: ATP + starch + H2O -> AMP + phosphorylated starch + phosphate [Adegbaju 2020]
Function in Sorghum bicolor: evolution (significant diversity in the evolution of alpha-glucan, water dikinase enzymes across plant species may be evolutionarily advantageous according to the varying needs for phosphorylated stored starch between plants and environments. Computational approaches to compare the enzyme sequences of 48 plant species provide an insight into the evolutionary variation in catalytic activity of alpha-glucan, water dikinase among plants. Deleterious mutations are identified for some plants at various positions of the five aromatic amino acids, which are highly conserved in tandems of CBM45 and vital for binding of the enzymes to starch. These mutations may be responsible for altered carbohydrate binding activity of alpha-glucan, water dikinase in plants, thereby affecting phosphorylation of transit and stored starch) [Adegbaju 2020]; metabolism (the enzyme catalyzes starch phosphorylation, an integral step in transitory starch degradation) [Adegbaju 2020]
Molecular weight in Sorghum bicolor: 164264 Da (calculated from sequence) [Adegbaju 2020]
Names used in Sorghum bicolor: alpha-glucan water dikinase [Adegbaju 2020]; GWD1 [Adegbaju 2020]

Protein in Sphagnum magellanicum: studied in [Adegbaju 2020]
Substrates and products in Sphagnum magellanicum: ATP + starch + H2O -> AMP + phosphorylated starch + phosphate [Adegbaju 2020]
Function in Sphagnum magellanicum: evolution (significant diversity in the evolution of alpha-glucan, water dikinase enzymes across plant species may be evolutionarily advantageous according to the varying needs for phosphorylated stored starch between plants and environments. Computational approaches to compare the enzyme sequences of 48 plant species provide an insight into the evolutionary variation in catalytic activity of alpha-glucan, water dikinase among plants. Deleterious mutations are identified for some plants at various positions of the five aromatic amino acids, which are highly conserved in tandems of CBM45 and vital for binding of the enzymes to starch. These mutations may be responsible for altered carbohydrate binding activity of alpha-glucan, water dikinase in plants, thereby affecting phosphorylation of transit and stored starch) [Adegbaju 2020]; metabolism (the enzyme catalyzes starch phosphorylation, an integral step in transitory starch degradation) [Adegbaju 2020]
Molecular weight in Sphagnum magellanicum: 170633 Da (calculated from sequence) [Adegbaju 2020]
Names used in Sphagnum magellanicum: alpha-glucan water dikinase [Adegbaju 2020]; GWD1 [Adegbaju 2020]

Protein in Theobroma cacao: A0A061FDU7 [Adegbaju 2020]
Substrates and products in Theobroma cacao: ATP + starch + H2O -> AMP + phosphorylated starch + phosphate [Adegbaju 2020]
Function in Theobroma cacao: evolution (significant diversity in the evolution of alpha-glucan, water dikinase enzymes across plant species may be evolutionarily advantageous according to the varying needs for phosphorylated stored starch between plants and environments. Computational approaches to compare the enzyme sequences of 48 plant species provide an insight into the evolutionary variation in catalytic activity of alpha-glucan, water dikinase among plants. Deleterious mutations are identified for some plants at various positions of the five aromatic amino acids, which are highly conserved in tandems of CBM45 and vital for binding of the enzymes to starch. These mutations may be responsible for altered carbohydrate binding activity of alpha-glucan, water dikinase in plants, thereby affecting phosphorylation of transit and stored starch) [Adegbaju 2020]; metabolism (the enzyme catalyzes starch phosphorylation, an integral step in transitory starch degradation) [Adegbaju 2020]
Molecular weight in Theobroma cacao: 140321 Da (calculated from sequence) [Adegbaju 2020]
Names used in Theobroma cacao: alpha-glucan water dikinase [Adegbaju 2020]; GWD2 [Adegbaju 2020]

Protein in Vigna unguiculata: studied in [Adegbaju 2020]
Substrates and products in Vigna unguiculata: ATP + starch + H2O -> AMP + phosphorylated starch + phosphate [Adegbaju 2020]
Function in Vigna unguiculata: evolution (significant diversity in the evolution of alpha-glucan, water dikinase enzymes across plant species may be evolutionarily advantageous according to the varying needs for phosphorylated stored starch between plants and environments. Computational approaches to compare the enzyme sequences of 48 plant species provide an insight into the evolutionary variation in catalytic activity of alpha-glucan, water dikinase among plants. Deleterious mutations are identified for some plants at various positions of the five aromatic amino acids, which are highly conserved in tandems of CBM45 and vital for binding of the enzymes to starch. These mutations may be responsible for altered carbohydrate binding activity of alpha-glucan, water dikinase in plants, thereby affecting phosphorylation of transit and stored starch) [Adegbaju 2020]; metabolism (the enzyme catalyzes starch phosphorylation, an integral step in transitory starch degradation) [Adegbaju 2020]
Molecular weight in Vigna unguiculata: 163535 Da (calculated from sequence) [Adegbaju 2020]
Names used in Vigna unguiculata: alpha-glucan water dikinase [Adegbaju 2020]; GWD1 [Adegbaju 2020]

Protein in Vitis vinifera: VIT_01s0127g00060 (D7TDL2) [Adegbaju 2020]
Substrates and products in Vitis vinifera: ATP + starch + H2O -> AMP + phosphorylated starch + phosphate [Adegbaju 2020]
Function in Vitis vinifera: evolution (significant diversity in the evolution of alpha-glucan, water dikinase enzymes across plant species may be evolutionarily advantageous according to the varying needs for phosphorylated stored starch between plants and environments. Computational approaches to compare the enzyme sequences of 48 plant species provide an insight into the evolutionary variation in catalytic activity of alpha-glucan, water dikinase among plants. Deleterious mutations are identified for some plants at various positions of the five aromatic amino acids, which are highly conserved in tandems of CBM45 and vital for binding of the enzymes to starch. These mutations may be responsible for altered carbohydrate binding activity of alpha-glucan, water dikinase in plants, thereby affecting phosphorylation of transit and stored starch) [Adegbaju 2020]; metabolism (the enzyme catalyzes starch phosphorylation, an integral step in transitory starch degradation) [Adegbaju 2020]
Molecular weight in Vitis vinifera: 165452 Da (calculated from sequence) [Adegbaju 2020]
Names used in Vitis vinifera: alpha-glucan water dikinase [Adegbaju 2020]; GWD [Adegbaju 2020]

Protein in Zea mays: LOC100381411 (A0A1D6LTL9) [Adegbaju 2020]
Substrates and products in Zea mays: ATP + starch + H2O -> AMP + phosphorylated starch + phosphate [Adegbaju 2020]
Function in Zea mays: evolution (significant diversity in the evolution of alpha-glucan, water dikinase enzymes across plant species may be evolutionarily advantageous according to the varying needs for phosphorylated stored starch between plants and environments. Computational approaches to compare the enzyme sequences of 48 plant species provide an insight into the evolutionary variation in catalytic activity of alpha-glucan, water dikinase among plants. Deleterious mutations are identified for some plants at various positions of the five aromatic amino acids, which are highly conserved in tandems of CBM45 and vital for binding of the enzymes to starch. These mutations may be responsible for altered carbohydrate binding activity of alpha-glucan, water dikinase in plants, thereby affecting phosphorylation of transit and stored starch) [Adegbaju 2020]; metabolism (the enzyme catalyzes starch phosphorylation, an integral step in transitory starch degradation) [Adegbaju 2020]
Molecular weight in Zea mays: 163962 Da (calculated from sequence) [Adegbaju 2020]
Names used in Zea mays: alpha-glucan water dikinase [Adegbaju 2020]; GWD [Adegbaju 2020]

Protein in Physcomitrium patens / Selaginella moellendorffii: studied in [Adegbaju 2020]
Substrates and products in Physcomitrium patens / Selaginella moellendorffii: ATP + starch + H2O -> AMP + phosphorylated starch + phosphate [Adegbaju 2020]
Function in Physcomitrium patens / Selaginella moellendorffii: evolution (significant diversity in the evolution of alpha-glucan, water dikinase enzymes across plant species may be evolutionarily advantageous according to the varying needs for phosphorylated stored starch between plants and environments. Computational approaches to compare the enzyme sequences of 48 plant species provide an insight into the evolutionary variation in catalytic activity of alpha-glucan, water dikinase among plants. Deleterious mutations are identified for some plants at various positions of the five aromatic amino acids, which are highly conserved in tandems of CBM45 and vital for binding of the enzymes to starch. These mutations may be responsible for altered carbohydrate binding activity of alpha-glucan, water dikinase in plants, thereby affecting phosphorylation of transit and stored starch) [Adegbaju 2020]; metabolism (the enzyme catalyzes starch phosphorylation, an integral step in transitory starch degradation) [Adegbaju 2020]
Names used in Physcomitrium patens / Selaginella moellendorffii: alpha-glucan water dikinase [Adegbaju 2020]; GWD [Adegbaju 2020]

Protein in Spirodela polyrhiza SJ: Araceae [Appenroth 2008]
Natural substrates and products in Spirodela polyrhiza SJ: ATP + alpha-glucan + H2O -> AMP + phospho-alpha-glucan + phosphate (light-induced GWD phosphorylation and subsequent starch breakdown only in presence of sufficient amount of nitrogen to ensure utilisation of released carbohydrate) [Appenroth 2008]
Substrates and products in Spirodela polyrhiza SJ: starch + ATP + H2O -> AMP + phospho-starch + phosphate (starch phosphorylation upon irradiation of dormant turions (1-2 days, 25°C) dependent on presence of nitrate (8 mM KNO3 and 1 mM Ca(NO3)2) or 10 mM NH4Cl (as nitrogen source) in nutrient medium) [Appenroth 2008]

References:
[Appenroth 2008] Appenroth, K.J.; Ziegler, P. Light-induced degradation of storage starch in turions of Spirodela polyrhiza depends on nitrate (2008), Plant Cell Environ., 31, 1460-1469.
[Adegbaju 2020] Adegbaju, M.S.; Morenikeji, O.B.; Borrego, E.J.; Hudson, A.O.; Thomas, B.N. Differential evolution of alpha-glucan water dikinase (GWD) in plants (2020), Plants (Basel), 9, 1101 .